Left side:
- (5-hydroxyindol-3-yl)acetaldehyde: CHEBI:50157; formula C10H9NO2, charge 0; SMILES O=CCc1c[nH]c2ccc(O)cc12
- NAD(+) [NAD(1−)]: CHEBI:57540; formula C21H26N7O14P2, charge -1; SMILES NC(=O)c1ccc[n+]([C@@H]2O[C@H](COP(=O)([O-])OP(=O)([O-])OC[C@H]3O[C@@H](n4cnc5c(N)ncnc54)[C@H](O)[C@@H]3O)[C@@H](O)[C@H]2O)c1
- H2O [water]: CHEBI:15377; formula H2O, charge 0; SMILES O
Right side:
- (5-hydroxyindol-3-yl)acetate: CHEBI:62622; formula C10H8NO3, charge -1; SMILES O=C([O-])Cc1c[nH]c2ccc(O)cc12
- NADH [NADH(2−)]: CHEBI:57945; formula C21H27N7O14P2, charge -2; SMILES NC(=O)C1=CN([C@@H]2O[C@H](COP(=O)([O-])OP(=O)([O-])OC[C@H]3O[C@@H](n4cnc5c(N)ncnc54)[C@H](O)[C@@H]3O)[C@@H](O)[C@H]2O)C=CC1
- 2 x H(+) [hydron]: CHEBI:15378; formula H, charge 1; SMILES [H+]
Reaction SMILES (left to right): O=CC/C1=C/NC2=CC=C(O)C=C21.NC(=O)C1=CC=C[N+]([C@@H]2O[C@H](COP(=O)([O-])OP(=O)([O-])OC[C@H]3O[C@@H](N4C=NC5=C4N=CN=C5N)[C@H](O)[C@@H]3O)[C@@H](O)[C@H]2O)=C1.[H]O[H]>>O=C([O-])CC1=CNC2=CC=C(O)C=C12.NC(=O)C1=CN([C@@H]2O[C@H](COP(=O)([O-])OP(=O)([O-])OC[C@H]3O[C@@H](N4C=NC5=C4N=CN=C5N)[C@H](O)[C@@H]3O)[C@@H](O)[C@H]2O)C=CC1.[H+].[H+]
Status: approved, chemically balanced.

Enzymes curated in Swiss-Prot (6 proteins, 6 organisms):
- Homo sapiens (Human): ALDH9A1, 4-trimethylaminobutyraldehyde dehydrogenase (P49189; experimental; PMID:1799975)
- Bos taurus (Bovine): ALDH9A1, 4-trimethylaminobutyraldehyde dehydrogenase (Q2KJH9; by similarity)
- Mus musculus (Mouse): Aldh9a1, 4-trimethylaminobutyraldehyde dehydrogenase (Q9JLJ2; by similarity)
- Pongo abelii (Sumatran orangutan) (Pongo pygmaeus abelii): ALDH9A1, 4-trimethylaminobutyraldehyde dehydrogenase (Q5R8A4; by similarity)
- Rattus norvegicus (Rat): Aldh9a1, 4-trimethylaminobutyraldehyde dehydrogenase (Q9JLJ3; by similarity)
- Sus scrofa (Pig): ALDH9A1, 4-trimethylaminobutyraldehyde dehydrogenase (Q29228; by similarity)

Literature: PMID:2071588

These participants make up RHEA:31215: (5-hydroxyindol-3-yl)acetaldehyde + NAD(+) + H2O = (5-hydroxyindol-3-yl)acetate + NADH + 2 H(+)
Gene Ontology function: GO:0004029 aldehyde dehydrogenase (NAD+) activity
Cross-references: Reactome R-HSA-380608.4; MetaCyc RXN-10780; KEGG R04903
Specific form of: an aldehyde + NAD(+) + H2O = a carboxylate + NADH + 2 H(+) (RHEA:16185)
